Target: RASA1
Organism: Homo sapiens
Identifier: P20936
Protein name: Ras GTPase-activating protein 1

Regulation collected from pathway and interaction resources:
PDGFRB (Platelet-derived growth factor receptor beta) activates RASA1 [BioGRID, DIP, HINT, HPRD, IntAct, Li2012, PhosphoPoint, PhosphoSite, SIGNOR, SPIKE, SignaLink3, Wang, phosphoELM; PMID 11896619, 7486683, 1314164, 1375321, 1385407, 2157284, 8344248, 8382774, 10697503, 1850098, 16713569, 23331499]
EGFR (Epidermal growth factor receptor) activates RASA1 [CancerCellMap, Cui2007, DOMINO, HINT, HPRD, HPRD-phos, Li2012, Lit-BM-17, NetPath, NetworKIN, PhosphoPoint, PhosphoSite, SIGNOR, SPIKE, Sparser, Wang, iPTMnet, phosphoELM; PMID 1633149, 1850098, 16273093, 1385407, 2176151, 22973453, 8647858, 17570479, 7991458]
HRAS (GTPase HRas) activates or inhibits RASA1 [Adhesome, BioGRID, HINT, HPRD, Lit-BM-17, SPIKE, Wang; PMID 10592173, 11389730, 1904555, 7628625, 9219684, 26721396, 2833817, 8663024, 16713569]
ARHGAP35 (Rho GTPase-activating protein 35) acts on RASA1 [Adhesome, BioGRID, HINT, Li2012, Wang; PMID 10713673, 9034330, 31891593, 32540970, 35271311, 36417908]
DOK1 (Docking protein 1) activates RASA1 [BioGRID, CancerCellMap, Cui2007, HINT, HPRD, Li2012, NetPath, SPIKE, Wang; PMID 10799545, 11071635, 10688886, 10822173, 9008161, 10640270]
CASP3 (Caspase-3) acts on RASA1 [ACSN, HPRD; PMID 16455648, 17613518, 19900451, 9390557, 10200531]
PTK2B (Protein-tyrosine kinase 2-beta) acts on RASA1 [Adhesome, HPRD, PhosphoPoint, SPIKE, Wang; PMID 10708762, 10713673, 8798684, 16713569]
SPRY1 (Protein sprouty homolog 1) activates RASA1 [ACSN, Wang; PMID 11447289, 11997436, 15173823, 17496910]
SPRY2 (Protein sprouty homolog 2) activates RASA1 [ACSN, Wang; PMID 11447289, 11997436, 15173823, 17496910]
SRC (Proto-oncogene tyrosine-protein kinase Src) activates (majority of sources) or inhibits RASA1 [Adhesome, BioGRID, HPRD, PhosphoPoint, SIGNOR, SPIKE, SignaLink3, Wang; PMID 11389730, 1717825, 16713569, 23331499]
EPHB2 (Ephrin type-B receptor 2) activates RASA1 [HINT, HPRD, Li2012, PhosphoPoint, SIGNOR, SignaLink3, Wang; PMID 10644995, 9233798, 23331499]
ERBB2 (Receptor tyrosine-protein kinase erbB-2) activates RASA1 [Cui2007, DOMINO, HINT, Lit-BM-17, PhosphoPoint, SPIKE, Wang; PMID 16273093, 22973453, 24412244]
IGF1R (Insulin-like growth factor 1 receptor) activates RASA1 [HPRD, PhosphoPoint, SignaLink3, Wang; PMID 7642582, 18988627, 23331499]
LCK (Tyrosine-protein kinase Lck) activates RASA1 [HPRD, HPRD-phos, PhosphoPoint, PhosphoSite, SignaLink3, Wang, iPTMnet, phosphoELM; PMID 1850098, 11389730, 23331499]
ABL1 (Tyrosine-protein kinase ABL1) acts on RASA1 [Adhesome, HPRD, PhosphoPoint, Wang; PMID 1383690, 8195713]
EPHB3 (Ephrin type-B receptor 3) activates RASA1 [HPRD, Li2012, PhosphoPoint, SignaLink3, Wang; PMID 9674711, 23331499]
ERBB3 (Receptor tyrosine-protein kinase erbB-3) acts on RASA1 [DOMINO, HINT, PhosphoPoint, SPIKE; PMID 16273093, 22973453]
ERBB4 (Receptor tyrosine-protein kinase erbB-4) acts on RASA1 [DOMINO, HINT, PhosphoPoint, SPIKE; PMID 16273093, 22973453]
FES (Tyrosine-protein kinase Fes/Fps) acts on RASA1 [HPRD, PhosphoPoint, SPIKE; PMID 7691175, 16189514]
GRB2 (Growth factor receptor-bound protein 2) acts on RASA1 [Adhesome, HPRD, Li2012, SPIKE, Wang; PMID 12441060, 16713569]
HCK (Tyrosine-protein kinase HCK) acts on RASA1 [HPRD, PhosphoPoint, SPIKE; PMID 7782336, 16189514]
INSR (Insulin receptor) activates RASA1 [Adhesome, HPRD, PhosphoPoint, Wang; PMID 1331107, 9593725]
RACK1 (Small ribosomal subunit protein RACK1) activates RASA1 [Adhesome, HPRD, SPIKE, Wang; PMID 11350068, 16189514]
SOCS3 (Suppressor of cytokine signaling 3) activates RASA1 [CancerCellMap, Cui2007, HPRD, Li2012, NetPath, SignaLink3, Wang; PMID 11331873, 23331499]
ZAP70 (Tyrosine-protein kinase ZAP-70) acts on RASA1 [HPRD, NetPath, PhosphoPoint, SPIKE, Wang; PMID 7760813, 16189514]
ALK (ALK tyrosine kinase receptor) acts on RASA1 [PhosphoPoint, SPIKE; PMID 16713569]
AURKB (Aurora kinase B) acts on RASA1 [HPRD, PhosphoPoint; PMID 11976319]
BCR (Breakpoint cluster region protein) activates RASA1 [HPRD, PhosphoPoint, Wang; PMID 1383690]
CD5 (T-cell surface glycoprotein CD5) acts on RASA1 [HPRD, Li2012, Wang; PMID 9603468]
CSF1R (Macrophage colony-stimulating factor 1 receptor) acts on RASA1 [HPRD, PhosphoPoint, PhosphoSite, phosphoELM; PMID 2172781]
CSK (Tyrosine-protein kinase CSK) acts on RASA1 [Adhesome, HPRD, PhosphoPoint, Wang; PMID 7544435]
EPHA2 (Ephrin type-A receptor 2) activates RASA1 [HPRD, KEGG, PhosphoPoint; PMID 16051609]
KDR (Vascular endothelial growth factor receptor 2) acts on RASA1 [HPRD, PhosphoPoint; PMID 10319320]
KIT (Mast/stem cell growth factor receptor Kit) acts on RASA1 [CancerCellMap, Cui2007, HPRD, NetPath, PhosphoPoint, PhosphoSite, SPIKE, Wang, phosphoELM; PMID 11071635]
LYN (Tyrosine-protein kinase Lyn) acts on RASA1 [Adhesome, HPRD, NetPath, PhosphoPoint, SPIKE, Wang; PMID 8395016]
MAP4K4 (Mitogen-activated protein kinase kinase kinase kinase 4) acts on RASA1 [HPRD, PhosphoPoint; PMID 10669731]
NTRK1 (High affinity nerve growth factor receptor) activates RASA1 [HPRD, PhosphoPoint, Wang; PMID 8384556]
PDGFRA (Platelet-derived growth factor receptor alpha) activates RASA1 [HPRD, PhosphoPoint, PhosphoSite, Wang, phosphoELM; PMID 1850098]
SYK (Tyrosine-protein kinase SYK) acts on RASA1 [Adhesome, HPRD, Li2012, PhosphoPoint; PMID 9218456]
YES1 (Tyrosine-protein kinase Yes) acts on RASA1 [BioGRID, HPRD, PhosphoPoint; PMID 1544885]
Signalling regulators without a cited paper, each activates RASA1: ANGPT1, BDNF, CD79A, CD79B, DUSP1, EGF, FLT1, NF1, NGF, NTF3, NTF4, NTRK2, NTRK3, PDGFA, PDGFB, PDGFD, SDC2, SIPA1, SPRY3, SPRY4, TEK, VEGFB [Wang]; EFNB2, GAB2, GNA12 [Cui2007, Wang]; ELK3, EPHB1 [KEGG]
Signalling regulators without a cited paper, each acts on RASA1: FLT3 [HPRD, PhosphoSite, phosphoELM]
AR (Androgen receptor) regulates transcription of RASA1 [HTRIdb; PMID 20610535]
FOXP3 (Forkhead box protein P3) regulates transcription of RASA1 [HTRIdb; PMID 20554955]
hsa-miR-31 targets the mRNA of RASA1 [miRTarBase; PMID 23322774, 26657862, 26747707]
hsa-miR-335 targets the mRNA of RASA1 [miRTarBase; PMID 25520857, 26708214, 33767913]
hsa-miR-21 targets the mRNA of RASA1 [miRTarBase; PMID 25663768, 27876571]
hsa-let-7a targets the mRNA of RASA1 [ncRDeathDB; PMID 17554199]
hsa-let-7a-2* targets the mRNA of RASA1 [ncRDeathDB; PMID 17554199]
hsa-let-7a-3p targets the mRNA of RASA1 [ncRDeathDB; PMID 17554199]
hsa-miR-132 targets the mRNA of RASA1 [miRTarBase; PMID 21868695]
hsa-miR-145 targets the mRNA of RASA1 [miRecords; PMID 19915607]
hsa-miR-376a-3p targets the mRNA of RASA1 [miRTarBase; PMID 36747515]
Small molecules without a cited paper, each acts on RASA1: 11707110 [CancerDrugsDB]
ANRIL acts on RASA1 [ncRDeathDB; PMID 25501747]
PANDA acts on RASA1 [ncRDeathDB; PMID 25501747]
Phosphorylation at Tyr283 by EGFR [HPRD, KEA; PMID 1850098]; LCK [HPRD, KEA; PMID 1850098]; PDGFRB [KEA; PMID 1850098]; PDGFRA [KEA; PMID 1850098]
Phosphorylation at Tyr460 by EGFR [HPRD, KEA, Li2012, PhosphoSite, SIGNOR, Sparser, phosphoELM; PMID 1850098, 17570479, 7991458]; LCK [HPRD, KEA, PhosphoSite, phosphoELM; PMID 1850098]; PDGFRB [HPRD, KEA, Li2012, PhosphoSite, phosphoELM; PMID 1850098]; PDGFRA [HPRD, KEA, PhosphoSite, phosphoELM; PMID 1850098]; CSF1R [HPRD, PhosphoSite, phosphoELM]; FLT3 [HPRD, PhosphoSite, phosphoELM]; KIT [HPRD, PhosphoSite, phosphoELM]
Binding partners, no direction known: ANXA6 [HPRD, Lit-BM-17, SPIKE; PMID 10571081, 8798684, 16189514]; ARHGAP1 [HPRD, SPIKE; PMID 9034330, 16189514]; ARHGAP5 [Adhesome, HPRD; PMID 10713673, 8537347]; CAV1 [Adhesome, DIP, HINT; PMID 15504032, 20808760]; DLC1 [Adhesome, DOMINO, HINT, IntAct, Lit-BM-17; PMID 19151751, 24412244]; DNAJA3 [HPRD, SPIKE; PMID 11116152, 16713569]; DOK2 [HPRD, NetPath, SPIKE, Wang; PMID 10428862, 10508618, 10799545, 9697832, 16189514]; FYN [Adhesome, SPIKE; PMID 10708762, 8395016, 16713569]; GAB1 [Adhesome, HINT, Lit-BM-17, Wang; PMID 15574420, 24728074]; KHDRBS1 [Cui2007, HINT, HPRD, SPIKE, Wang; PMID 11604231, 1385407, 1545818, 7537265, 16713569]; NCK1 [HPRD, IntAct, Lit-BM-17, SPIKE, Wang; PMID 10508618, 21664272, 9233798, 16189514]; PDE6D [HPRD, SPIKE; PMID 11786539, 16189514]; PIK3R1 [HPRD, SPIKE; PMID 1336372, 16713569]; PXN [Adhesome, HPRD, SPIKE, Wang; PMID 10092539, 12446743, 16713569]; RASA1 [HINT, HPRD, NetPath; PMID 11976319, 17188236, 31891593, 32540970, 36417908, 11071635, 9079622]; TSC1 [InnateDB, SPIKE; PMID 17355907]

Intercellular roles and location: intracellular
SIGNOR pathways: Glioblastoma Multiforme
NetPath pathways: B cell receptor (BCR); Epidermal growth factor receptor (EGFR); Interleukin-4 (IL-4); Kit Receptor; T Cell Receptor (TCR)
SignaLink pathways: Receptor tyrosine kinase; T-cell receptor